Regulated entity: PAC3-PAC4 proteasomal chaperone complex
Type: complex
Organism: Homo sapiens
Identifier: SIGNOR-C694
Members: PSMG4, PSMG3

Curated causal relations that act on it:
PSMG3 (Proteasome assembly chaperone 3) is a component of PAC3-PAC4 proteasomal chaperone complex (complex).
  Evidence (PMID 18786393; Homo sapiens): The 26S proteasome mediates ubiquitin-dependent proteolysis in eukaryotic cells. A number of studies including very recent ones have revealed that assembly of its 20S catalytic core particle is an ordered process that involves several conserved proteasome assembly chaperones (PACs). Two heterodimeric chaperones, PAC1-PAC2 and PAC3-PAC4, promote the assembly of rings composed of seven alpha subunits. Subsequently, beta subunits join to form half-proteasome precursor complexes containing all but one of the 14 subunits.

PSMG4 (Proteasome assembly chaperone 4) is a component of PAC3-PAC4 proteasomal chaperone complex (complex).
  Evidence (PMID 18786393; Homo sapiens): The 26S proteasome mediates ubiquitin-dependent proteolysis in eukaryotic cells. A number of studies including very recent ones have revealed that assembly of its 20S catalytic core particle is an ordered process that involves several conserved proteasome assembly chaperones (PACs). Two heterodimeric chaperones, PAC1-PAC2 and PAC3-PAC4, promote the assembly of rings composed of seven alpha subunits. Subsequently, beta subunits join to form half-proteasome precursor complexes containing all but one of the 14 subunits.